Automatic matches of the figure's words to Drosophila melanogaster gene names (unchecked): PGRP-LC, imd, Tak1, Fadd, hep, bsk, Dredd, fl

Caption: Model of branched Imd pathway.
Paper: Targeting of TAK1 by the NF-κB protein Relish regulates the JNK-mediated immune response in Drosophila. Jin Mo Park, et al. Genes Dev. 2004 Mar 1;18(5):584-594. PMC374239, F7
Pathway figure: Model of branched Imd pathway
